Organism: Homo sapiens
Source: ICELLNET, functional category of intercellular communication
Parent category: ligand

Members (13):
1. ANG, AREG, BTC, DCN, EFEMP1, EFNB1, EGF, EPGN, EREG, HBEGF, L1CAM, MIF, TGFA

Category: growth factor egfr family